probable glutathione S-transferase (PA3035)

Organism: Pseudomonas aeruginosa PAO1
Location: Cytoplasmic
Specific function: protein binding

Gene Ontology:
Function: protein binding